L-arginine degradation II (AST pathway) (MetaCyc pathway; reactions matched in BKMS-react)

1. succinyl-CoA + L-arginine = CoA + N2-succinyl-L-arginine
   enzyme: arginine N-succinyltransferase (EC 2.3.1.109) [Escherichia coli K-12 astA]
   note: natural substrates
   ids: KEGG R00832; MetaCyc ARGININE-N-SUCCINYLTRANSFERASE-RXN; BRENDA BR43973
2. N2-succinyl-L-ornithine + 2-oxoglutarate = N-succinyl-L-glutamate 5-semialdehyde + L-glutamate
   enzyme: acetylornithine transaminase (EC 2.6.1.11) [Saccharomyces cerevisiae S288C ARG8; Escherichia coli K-12 argD; Arabidopsis thaliana WIN1; Bacillus subtilis subsp. subtilis str. 168 argD]; succinylornithine transaminase (EC 2.6.1.81) [Escherichia coli K-12 astC]
   note: natural substrates
   ids: KEGG R04217; MetaCyc SUCCORNTRANSAM-RXN; BRENDA BR48672
3. N2-succinyl-L-arginine + 2 H2O = N2-succinyl-L-ornithine + 2 NH3 + CO2
   enzyme: N-succinylarginine dihydrolase (EC 3.5.3.23) [Escherichia coli K-12 astB]
   note: natural substrates
   ids: KEGG R04189; MetaCyc SUCCARGDIHYDRO-RXN; BRENDA BR48703
4. N-succinyl-L-glutamate 5-semialdehyde + NAD+ + H2O = N-succinyl-L-glutamate + NADH + H+
   enzyme: succinylglutamate-semialdehyde dehydrogenase (EC 1.2.1.71) [Escherichia coli K-12 astD]
   note: natural substrates
   ids: KEGG R05049; MetaCyc SUCCGLUALDDEHYD-RXN; BRENDA BR48653
5. N-succinyl-L-glutamate + H2O = succinate + L-glutamate
   enzyme: succinylglutamate desuccinylase (EC 3.5.1.96) [Escherichia coli K-12 astE]
   note: natural substrates
   ids: KEGG R00411; MetaCyc SUCCGLUDESUCC-RXN; BRENDA BR48702
Gene names in square brackets are Swiss-Prot proteins with that EC number.